A KEGG ortholog group

[Functional classification]
* KEGG Orthology (KO) > Brite Hierarchies > Protein families: genetic information processing > Transcription factors
* Transcription factors > Prokaryotic type > Helix-turn-helix > Lrp/AsnC family

Name of this ortholog: Lrp/AsnC family transcriptional regulator, repressor for azl operon
KEGG ortholog K26601
Symbol: azlB

[Genes in model organisms]
* Bacillus subtilis subsp. subtilis 168: azlB

[Cross-references]
* COG: COG1522

[References]
* Belitsky BR et al. An lrp-like gene of Bacillus subtilis involved in branched-chain amino acid transport. J Bacteriol 179:5448-57 (1997) PMID:9287000
